flavonol 3-O-glucosyltransferase
KEGG ortholog K10757
EC: 2.4.1.91

Reactions catalysed
* UDP-glucose + Quercetin <=> UDP + Isoquercitrin (R02158)
* Kaempferol + UDP-glucose <=> Kaempferol 3-O-glucoside + UDP (R06611)

Pathways
* Flavone and flavonol biosynthesis (map00944)
* Metabolic pathways (map01100)
* Biosynthesis of secondary metabolites (map01110)

Functional classification
* KEGG Orthology (KO) > Brite Hierarchies > Protein families: metabolism > Glycosyltransferases
* Enzymes > 2. Transferases > 2.4  Glycosyltransferases > 2.4.1  Hexosyltransferases > 2.4.1.91  flavonol 3-O-glucosyltransferase
* Glycosyltransferases > Others > Hydrophobic molecule

Genes in model organisms
* Arabidopsis thaliana (thale cress): UGT78D2

Cross-references
* CAZy: GT1

References
* Tohge T et al. Functional genomics by integrated analysis of metabolome and transcriptome of Arabidopsis plants over-expressing an MYB transcription factor. Plant J 42:218-35 (2005) doi:10.1111/j.1365-313X.2005.02371.x
* Kubo H et al. Anthocyaninless1 gene of Arabidopsis thaliana encodes a UDP-glucose:flavonoid-3-O-glucosyltransferase. J Plant Res 120:445-9 (2007) doi:10.1007/s10265-006-0067-7
